Reaction: (9Z,12Z)-octadecadienoate (MNXM1108069) + H(+) (MNXM1) + H2O2 (MNXM732620) = CO2 (MNXM13) + (Z,Z)-1,8,11-Heptadecatriene (MNXM97640) + 2 H2O (WATER)
Mass and charge balanced.
Compounds:
- (9Z,12Z)-octadecadienoate (MNXM1108069; chebi:30245), C18H31O2, charge -1, SMILES CCCCC/C=C\C/C=C\CCCCCCCC(=O)[O-]
- H(+) (MNXM1; mnx:PROTON), H, charge 1, SMILES [H+]
- H2O2 (MNXM732620; chebi:16240), H2O2, charge 0, SMILES [H]OO[H]
- CO2 (MNXM13; chebi:16526), CO2, charge 0, SMILES O=C=O
- (Z,Z)-1,8,11-Heptadecatriene (MNXM97640; chebi:230389), C17H30, charge 0, SMILES C=CCCCCC/C=C\C/C=C\CCCCC
- H2O (WATER; mnx:WATER), H2O, charge 0, SMILES [H]O[H]

The same reaction in each source database:
- MetaCyc: linoleate + hydrogen peroxide + H+ => 1E,8Z,11Z-heptadecatriene + CO2 + 2 H2O
- ModelSEED: H2O2 + H+ + Linoleate = 2 H2O + CO2 + 1,8,11-heptadecatriene

Names: linoleate reductase/decarboxylase; RXN-13256.c

Source identifiers: MetaCyc RXN-13256, ModelSEED rxn23501
MetaNetX MNXR117977
